Pathway figure: Ferric Nitrilotriacetate in Renal Carcinogenesis and Cell Death: From Animal Models to Clinical Implications
Paper: The Role of Ferric Nitrilotriacetate in Renal Carcinogenesis and Cell Death: From Animal Models to Clinical Implications. Yasumasa Okazaki. Cancers (Basel). 2022 Mar;14(6):1495. PMC8946552, F4
Possible Homo sapiens genes, matched automatically to the figure's text: GPX4, LPCAT3, ACSL4, DHFR

Caption: Ferroptotic signaling pathway. (A) Among phospholipids (PLs), PE-esterified AA or AdA are predominantly located in the inner leaflet of the plasma membrane or nonbilayer arrangements in contrast to the high PC confinement on the outer membrane or ordered bilayer organization of PC-PUFAs []. The lipid hydroperoxides (PL-PUFA-OOH or PE-AA-OOH) are detoxified to alcohol (PL-PUFA-OH or PE-AA-OH) by GPX4. On the other hand, PL-PUFA-OOH and PE-AA-OOH yield iron-mediated peroxyl (R-OO•) or alkoxyl (R-O•) radicals; finally, reactive electrophiles transduce lipid death signals. These ferroptotic signals are attenuated by suppressing lipid peroxidation with vitamin E or iron chelation with DFO while being enhanced by lipoxygenases (LOXs) or acyl-CoA synthetase long chain family member 4 (ACSL4) or lysophosphatidylcholine acyltransferase 3 (LPCAT3), which mediate PE esterification with PUFAs in addition to PC and phosphatidylserine (PS). The ferroptosis inhibitors are shown in red, while the ferroptosis inducers are shown in blue. (B) The compounds that trigger glutaminolysis or that inhibit the cystine/GSH/GPX4 axis, FSP1/CoQ10/α-Toc (ferroptosis suppressor protein 1/coenzymeQ10) axis, GCH1/BH4/DHFR (guanosine triphosphate cyclohydrolase 1/tetrahydrobiopterin/dihydrofolate reductase) axis, or NADPH synthesis are categorized as ferroptosis inducers that may initiate tumor cell death, while PUFA metabolism suppressors or iron chelators are designated as ferroptosis inhibitors that may confer the prevention of ischemic injury, neurodegeneration, or pancreatic β-cell loss. In addition to these beneficial roles of ferroptosis, the protection of tumor-initiating cells is also speculated.
